Pathway figure: Steroid interconversion and their receptors
Paper: Effects of prenatal stress on neuroactive steroid responses to acute stress in adult male and female rats. Ying Sze, et al. J Neuroendocrinol. 2021 Jan;33(1):e12916. PMC7900968, F1

Caption: Steroid interconversion and their receptors. The steroids investigated in the present study are underlined, shown alongside the receptors through which they exert their rapid effects. All neuroactive steroids are produced from pregnenolone, which can be converted to progesterone by 3β‐hydroxysteroid hydrogenase (3β‐HSD), or sulphated to pregnenolone sulphate, which positively modulates NMDA receptor (NMDA‐R) signalling. Progesterone can subsequently be converted to deoxycorticosterone (DOC) then corticosterone, and both target glucocorticoid and mineralocorticoid receptors (GR and MR, respectively). Progesterone and DOC can also undergo 5α‐reduction to respectively form dihydroprogesterone (DHP), which has a greater affinity for the progesterone receptor (PR), or dihydrodeoxycorticosterone (DHDOC), which modulates GABAA receptors (GABAAR). Following a further 3α‐hydroxysteroid dehydrogenase (3α‐HSD) reduction, the 5α,3α‐reduced steroids, allopregnanolone and tetrahydrodeoxycorticosterone (THDOC) are formed, both of which are positive modulators of the GABAAR. Progesterone can be converted to androgens by a two‐step pathway, catalysed by the 17‐hydroxylase and 17,20‐lyase activities of a single enzyme, cytochrome P450c17. Dihydrotestosterone (DHT), which has more potent effects on the androgen receptor (AR) compared to testosterone, is produced from testosterone via 5α‐reduction or from a ‘backdoor pathway’ without the need for testosterone production. DHT is subsequently reduced to form 3α‐androstanediol (3α‐diol) and 3β‐androstanediol (3β‐diol). Although 3α‐diol potentiates GABAA receptors, 3β‐diol is likely to exert its rapid effects through the oestrogen receptor β (ERβ). Lastly, testosterone can be converted to 17β‐oestradiol via the actions of aromatase
